Olfr1184 (MGI:MGI:3031018)
GO-CAM causal activity model. Organism: Mus musculus.

Annotated activities:
- Or4p22 acts causally upstream of or within G protein-coupled receptor signaling pathway [sequence alignment: PMID 14611657]
- Or4p22 acts causally upstream of or within sensory perception of smell [sequence alignment: PMID 14611657]
- Or4p22 has olfactory receptor activity [sequence alignment: PMID 14611657]
Other statements:
- Or4p22 (located in membrane) [sequence alignment: PMID 14611657]